MNXR120399: reaction in the MetaNetX namespace

Reaction: NAD(P) + arabidopyl alcohol = NAD(P)H + arabidopaldehyde
Not balanced or not checked.
EC numbers: 1.1.1

The same reaction in each source database:
- MetaCyc RXN-16811: arabidopaldehyde + NAD(P)H + H+ => arabidopyl alcohol + NAD(P)+
- ModelSEED rxn43259: H+ + NADH-P-OR-NOP + arabidopaldehyde = NAD-P-OR-NOP + arabidopyl alcohol
